plata_orig_xml (BioModels MODEL2408040005): Others BiosynthesisCytochrome
Organism: an unnamed organism
2 reactions and 3 genes.

reaction | equation | compartment | EC | gene rule | PMID
FLDO[ap] | 2 flavodoxin_oxidized + H + Nicotinamide adenine dinucleotide phosphate reduced => 2 flavodoxin_reduced + NADP+ | apicoplast | - | - | -
FLDR[ap] | 2 flavodoxin_reduced + NADP+ => 2 flavodoxin_oxidized + H + Nicotinamide adenine dinucleotide phosphate reduced | apicoplast | 1.18.1.2 | (PF07_0085) or (PF11_0407) or (PFF1115w) | -

Genes: PF07_0085, PF11_0407, PFF1115w